phosphomannomutase
EC 5.4.2.8
Class: Isomerases > Intramolecular transferases > Phosphotransferases (phosphomutases)
Systematic name: alpha-D-mannose 1,6-phosphomutase
Also called: mannose phosphomutase; phosphomannose mutase; D-mannose 1,6-phosphomutase

Reaction
alpha-D-mannose 1-phosphate = D-mannose 6-phosphate

Reactions in KEGG
D-Mannose 6-phosphate <=> D-Mannose 1-phosphate (R01818)

Substrates
alpha-D-mannose 1-phosphate

Products
D-mannose 6-phosphate

Pathways
Fructose and mannose metabolism (map00051)
Amino sugar and nucleotide sugar metabolism (map00520)
Metabolic pathways (map01100)
Biosynthesis of secondary metabolites (map01110)

Comment
alpha-D-Mannose 1,6-bisphosphate or alpha-D-glucose 1,6-bisphosphate can act as cofactor.

Orthologs
phosphomannomutase (manB, K01840): human PMM1, PMM2; E. coli cpsG
phosphomannomutase (PMM, K17497): human PMM1, PMM2; budding yeast SEC53; Arabidopsis PMM
phosphomannomutase / phosphoglucomutase (pmm-pgm, K15778)
mannose-1-phosphate guanylyltransferase / phosphomannomutase (K16881)

History
EC 5.4.2.8 created 1981 as EC 2.7.5.7, transferred 1984 to EC 5.4.2.8

References
Small DM and Matheson NK. Phosphomannomutase and phosphoglucomutase in developing Cassia corymbosa seeds. Phytochemistry 18:1147-1150 (1979)
